Relations of Homo sapiens FRG2DP in Comparative Toxicogenomics Database, through Pathway Commons

FRG2DP is affected by aflatoxin B1 [PMID 27153756]; benzo[a]pyrene [PMID 27901495].